# hsa-miR-132-5p

Organism: Homo sapiens
Source: DIANA-TarBase

Experimentally supported targets (49):
ADAR, AFF3, AMOTL2, ANAPC7, ANKRD40, B4GALT1, BCL2, COPS7B, DNAAF10, DUSP1, EEF1G, EIF3B, FAM167A, FAT2, FNIP2, GTF2H5, HIPK2, IRX2, LANCL1, LY6K, MACF1, MAGED1, MCF2L, MORF4L2, MYO1D,
NCAPD2, NID1, NOL4, PCDH17, PPDPF, PREPL, PRKCA, PRR14L, RCOR1, RGMB, RGS5, RNF122, SBNO2, SERPINA1, SFT2D3, SIAE, SLC38A7, SNX29, SPEN, TMEM200A, TNS3, TRAF6, ZNF280D, ZNF644
